MNXR147537: GDP-glucose:D-glucose-6-phosphate 1-alpha-D-glucosyltransferase

Reaction: GDP + alpha,alpha-trehalose 6-phosphate = D-glucose 6-phosphate + GDP-glucose
Not balanced or not checked.
Compounds:
- GDP (MNXM1103287; keggG:G10620)
- alpha,alpha-trehalose 6-phosphate (MNXM448; chebi:58429), C12H21O14P, charge -2, SMILES O=P([O-])([O-])OC[C@H]1O[C@H](O[C@H]2O[C@H](CO)[C@@H](O)[C@H](O)[C@H]2O)[C@H](O)[C@@H](O)[C@@H]1O
- D-glucose 6-phosphate (MNXM1364111; chebi:61548), C6H11O9P, charge -2, SMILES O=P([O-])([O-])OC[C@H]1OC(O)[C@H](O)[C@@H](O)[C@@H]1O
- GDP-glucose (MNXM731348; keggG:G11108)
EC numbers: 2.4.1.36 (alpha,alpha-trehalose-phosphate synthase (GDP-forming))

The same reaction in each source database:
- KEGG R06125 (GDP-glucose:D-glucose-6-phosphate 1-alpha-D-glucosyltransferase): GDP-glucose + D-Glucose 6-phosphate <=> Trehalose 6-phosphate + GDP
